TBX4: pathway-derived functional interactions
Reactome functional interaction network. Organism: Homo sapiens.

TBX4 is acted on by [expression control] CTBP2, CTCF, EP300, FOXA1, FOXA2, GATA2, JUN, MAX, MYC.